Organism: Homo sapiens

Regulation collected from pathway and interaction resources:
1. ATR (Serine/threonine-protein kinase ATR) acts on [this gene product] [SPIKE; PMID 18077418]
2. CDK1 (Cyclin-dependent kinase 1) acts on [this gene product] [HPRD, PhosphoSite, iPTMnet; PMID 12841360]
3. Phosphorylation at Ser180 by CDK1 [HPRD, PhosphoSite]
4. Binding partners, no direction known: CCNDBP1 [HINT, IntAct; PMID 33961781, 27107012]; EAF2 [HPRD, Lit-BM-17, SPIKE; PMID 17395368]; ELL [HPRD, SPIKE; PMID 17395368]; NOL3 [HPRD, SPIKE; PMID 10644725, 16189514]; TPM3 [HINT, HPRD, HuRI, IntAct, SPIKE; PMID 25910212, 33961781, 16189514, 27107012, 32296183]; UCHL5 [HINT, IntAct; PMID 18922472, 19615732, 33961781]

Intercellular roles and location: intracellular

Target: TFPT
Identifier: P0C1Z6
Protein name: TCF3 fusion partner